fer (ZFIN:ZDB-GENE-060526-234)
Organism: Danio rerio
Type: Gene Ontology causal activity model

Annotated activities:
- fer acts causally upstream of or within convergent extension involved in gastrulation [PMID 25184253]